Pathway: L-isoleucine biosynthesis
Organism: Sulfurimonas denitrificans (strain ATCC 33889 / DSM 1251) (Thiomicrospira denitrificans (strain ATCC 33889 / DSM 1251))

Class: Amino-acid biosynthesis

Sub-pathway: L-isoleucine from 2-oxobutanoate
Step 2 of 4: Ketol-acid reductoisomerase (NADP(+)), gene ilvC (Suden_0541), UniProt Q30T61, EC 1.1.1.86
  (2R)-2,3-dihydroxy-3-methylbutanoate + NADP(+) = (2S)-2-acetolactate + NADPH + H(+) [RHEA:22068]
  (2R,3R)-2,3-dihydroxy-3-methylpentanoate + NADP(+) = (S)-2-ethyl-2-hydroxy-3-oxobutanoate + NADPH + H(+) [RHEA:13493]
  Cofactors: Mg(2+)
  Function: Involved in the biosynthesis of branched-chain amino acids (BCAA). Catalyzes an alkyl-migration followed by a ketol-acid reduction of (S)-2-acetolactate (S2AL) to yield (R)-2,3-dihydroxy-isovalerate. In the isomerase reaction, S2AL is rearranged via a Mg-dependent methyl migration to produce 3-hydroxy-3-methyl-2-ketobutyrate (HMKB). In the reductase reaction, this 2-ketoacid undergoes a metal-dependent reduction by NADPH to yield (R)-2,3-dihydroxy-isovalerate.
  Evidence for the pathway: by sequence model
Step 3 of 4: Dihydroxy-acid dehydratase, gene ilvD (Suden_0065), UniProt Q30UI5, EC 4.2.1.9
  (2R)-2,3-dihydroxy-3-methylbutanoate => 3-methyl-2-oxobutanoate + H2O [RHEA:24809]
  (2R,3R)-2,3-dihydroxy-3-methylpentanoate => (S)-3-methyl-2-oxopentanoate + H2O [RHEA:27694]
  Cofactors: [2Fe-2S] cluster, Mg(2+)
  Function: Functions in the biosynthesis of branched-chain amino acids. Catalyzes the dehydration of (2R,3R)-2,3-dihydroxy-3-methylpentanoate (2,3-dihydroxy-3-methylvalerate) into 2-oxo-3-methylpentanoate (2-oxo-3-methylvalerate) and of (2R)-2,3-dihydroxy-3-methylbutanoate (2,3-dihydroxyisovalerate) into 2-oxo-3-methylbutanoate (2-oxoisovalerate), the penultimate precursor to L-isoleucine and L-valine, respectively.
  Evidence for the pathway: by sequence model
